MNXR146227: beta-fructofuranosidase

Reaction: melibiose (MNXM1103965) + keto-D-fructose (MNXM1363863) = raffinose (MNXM1108339) + H2O (WATER)
Mass and charge balanced.
Compounds:
- melibiose (MNXM1103965; chebi:28053), C12H22O11, charge 0, SMILES OC[C@H]1O[C@H](OC[C@H]2OC(O)[C@H](O)[C@@H](O)[C@@H]2O)[C@H](O)[C@@H](O)[C@H]1O
- keto-D-fructose (MNXM1363863; chebi:48095), C6H12O6, charge 0, SMILES O=C(CO)[C@@H](O)[C@H](O)[C@H](O)CO
- raffinose (MNXM1108339; chebi:16634), C18H32O16, charge 0, SMILES OC[C@H]1O[C@H](OC[C@H]2O[C@H](O[C@]3(CO)O[C@H](CO)[C@@H](O)[C@@H]3O)[C@H](O)[C@@H](O)[C@@H]2O)[C@H](O)[C@@H](O)[C@H]1O
- H2O (WATER; mnx:WATER), H2O, charge 0, SMILES [H]O[H]
EC numbers: 3.2.1.26 (beta-fructofuranosidase)

The same reaction in each source database:
- SABIO-RK 2348: H2O + Raffinose = D-Fructose + Melibiose
